HOXA2: pathway-derived functional interactions
Reactome functional interaction network. Organism: Homo sapiens.

- HOXA2 acts on and is inhibited (-) by [activation, inhibition] LHX2.
- HOXA2 is acted on by [expression control] CTBP2, GATA2, SUZ12, TCF12.